# fibroblast growth factor receptor 3
Class: catalytic receptor
Family: Type V RTKs: FGF (fibroblast growth factor) receptor family
Genes: human FGFR3; mouse Fgfr3; rat Fgfr3

Ligands:
- Approved drug: erdafitinib (inhibitor, inhibition, non-selective; pIC50 8.5; human)
- Approved drug: futibatinib (inhibitor, inhibition, non-selective; pIC50 9.3; human)
- Approved drug: infigratinib (inhibitor, inhibition; pIC50 9.0; human; PMID 21936542)
- Approved drug: nintedanib (inhibitor, inhibition; pIC50 7.0; human; PMID 18559524)
- Approved drug: pemigatinib (inhibitor, inhibition; pIC50 7.0; human)
- Approved drug: tasurgratinib (inhibitor, inhibition; pIC50 8.3; human)
- ASP5878 (inhibitor, inhibition; pIC50 8.7; human; PMID 35219181)
- BLU-9931 (inhibitor, inhibition; pIC50 6.8; human; PMID 25776529)
- LY2874455 (inhibitor, inhibition, family selective; pIC50 8.2; human; PMID 21900693)
- MK-2461 (inhibitor, inhibition; pIC50 7.3; human; PMID 20145145)
- PRN1371 (inhibitor, inhibition; pIC50 8.4; human; PMID 28665128)
- TAK-632 (inhibitor, inhibition; pIC50 6.6; human; PMID 23906342)
- TYRA-200 (inhibitor, inhibition; pKd 7.0-10.0; human)
- compound 1d [PMID: 21493067] (inhibitor, inhibition; pIC50 6.9; human; PMID 21493067)
- compound 29 [PMID: 36356320] (inhibitor, inhibition, selective; pIC50 9.3; human; PMID 36356320)
- compound 29 [PMID: 36356320] (inhibitor, inhibition; pIC50 8.6; human; PMID 36356320)
- compound 7 [Nguyen et al., 2023] (inhibitor, inhibition; pIC50 8.2; human)
- dabogratinib (inhibitor, inhibition, selective; pIC50 8.0; human; PMID 39258897)
- derazantinib (inhibitor, inhibition, non-selective; pIC50 8.4; human; PMID 27627808)
- dovitinib (inhibitor, inhibition; pIC50 8.1-8.5; human; PMID 19113866, 15598814)
- fanregratinib (inhibitor, inhibition; pIC50 8.2; human)
- fexagratinib (inhibitor, inhibition; pIC50 8.3; human)
- lavengratinib (inhibitor, inhibition; pIC50 6.3-7.3; human)
- rogaratinib (inhibitor, inhibition; pIC50 7.6; human)
- segigratinib (inhibitor, inhibition; pIC50 8.4; human; PMID 31438996)
- tinengotinib (inhibitor, inhibition; pIC50 8.5; human)
- vepugratinib (inhibitor, inhibition; pIC50 8.5; human)
- vepugratinib (inhibitor, inhibition; pIC50 8.3; human)
- zoligratinib (inhibitor, inhibition; pIC50 7.7; human; PMID 25169980)

Rank order of potency: FGF-3|FGF-1, FGF-2, FGF-9 > FGF-4, FGF-8 (Human)